Source: MetaCyc pathway diagram

Processes:
1. propanoyl-CoA + ATP + hydrogencarbonate <=> phosphate + (S)-methylmalonyl-CoA + H+ + ADP
   catalysed by: propionyl-CoA carboxylase (propionyl-CoA carboxylase β subunit, propionyl-CoA carboxylase α subunit); propionyl-CoA carboxylase (PccB, PccA); PccB; acyl CoA carboxylase holoenzyme (acyl CoA carboxylase biotin carboxylase subunit, acyl CoA carboxylase biotin carboxyl carrier protein subunit, acyl CoA carboxylase carboxyltransferase subunit) (needs or is activated by biotin) (inhibited by coenzyme A, succinyl-CoA, malonyl-CoA); propionyl-CoA carboxylase (propionyl-CoA carboxylase α subunit, propionyl-CoA carboxylase β subunit); acyl CoA carboxylase (AccC, PccB, AccB); propionyl-CoA carboxylase [mitochondrial matrix] (inhibited by Na+ [mitochondrial matrix], K+ [mitochondrial matrix]); propionyl-CoA carboxylase (Propionyl-CoA carboxylase alpha chain, mitochondrial, Propionyl-CoA carboxylase beta chain, mitochondrial)
2. (S)-methylmalonyl-CoA <=> (R)-methylmalonyl-CoA
   catalysed by: methylmalonyl-CoA epimerase [mitochondrial matrix]; methylmalonyl CoA epimerase; DL-methylmalonyl-CoA racemase (needs or is activated by succinyl-CoA, Co2+, Fe2+, Mn2+) (inhibited by Zn2+, octanoyl-CoA, Cu2+, propanoyl-CoA, butanoyl-CoA, EDTA, glutaryl-CoA, malonyl-CoA, Cd2+, coenzyme A, acetyl-CoA); methylmalonyl-CoA epimerase; Epi
3. (R)-methylmalonyl-CoA <=> succinyl-CoA
   catalysed by: MCM; methylmalonyl-CoA mutase; methylmalonyl-CoA mutase (MutB, MutA); McmA; methylmalonyl-CoA mutase [mitochondrion]; ScpA (needs or is activated by adenosylcobalamin) (inhibited by Zn2+, Mn2+); methylmalonyl-CoA mutase (methylmalonyl-CoA mutase α subunit, methylmalonyl-CoA mutase β subunit); methylmalonyl-CoA mutase (methylmalonyl-CoA mutase small subunit, methylmalonyl-CoA mutase large subunit)

Pathway name: propanoyl CoA degradation I

Identifier: PROPIONMET-PWY
